Phosphatidylethanolamine biosynthesis in Salmonella gallinarum (strain 287/91 / NCTC 13346)

Class: Phospholipid metabolism

Sub-pathway: phosphatidylethanolamine from CDP-diacylglycerol
Step 2 of 2: Phosphatidylserine decarboxylase proenzyme, gene psd (SG4191), UniProt B5R9A9, EC 4.1.1.65
  a 1,2-diacyl-sn-glycero-3-phospho-L-serine + H(+) = a 1,2-diacyl-sn-glycero-3-phosphoethanolamine + CO2 [RHEA:20828]
  Cofactors: pyruvate
  Location: Cell membrane; Peripheral membrane protein
  Function: Catalyzes the formation of phosphatidylethanolamine (PtdEtn) from phosphatidylserine (PtdSer).
  Evidence for the pathway: by sequence model
